MOLDOVAN_QRT-PCR_DN
Arabidopsis thaliana, PlantGSEA

Down-regulated -QRT-PCR relative expression of experimentally determined or predicted gene targets of selected smRNAs (Table 5 PubmedID:19815687)

Low-oxygen (hypoxia) stress associated with natural phenomena such as waterlogging, results in widespread transcriptome changes and a metabolic switch from aerobic respiration to anaerobic fermentation. High-throughput sequencing of small RNA libraries obtained from hypoxia-treated and control root tissue identified a total of 65 unique microRNA (miRNA) sequences from 46 families, and 14 trans-acting small interfering RNA (tasiRNA) from three families. Hypoxia resulted in changes to the abundance of 46 miRNAs from 19 families, and all three tasiRNA families. Chemical inhibition of mitochondrial respiration caused similar changes in expression in a majority of the hypoxia-responsive small RNAs analysed. Our Data indicate that miRNAs and tasiRNAs play a role in gene regulation and possibly developmental responses to hypoxia, and that a major signal for these responses is likely to be dependent on mitochondrial function

Authors: Liming Lai and Xijin Ge
Collection: Literature

Genes (14):
- ACS8 (1-amino-cyclopropane-1-carboxylate synthase 8)
- AT1G51670 (uncharacterized protein)
- AT1G53290 (Galactosyltransferase family protein)
- AT2G34010 (verprolin)
- AT3G27230 (S-adenosyl-L-methionine-dependent methyltransferases superfamily protein)
- AT3G61320 (Bestrophin-like protein)
- RAP2.7 (uncharacterized protein)
- SPL10 (squamosa promoter binding protein-like 10)
- SPL15 (squamosa promoter binding protein-like 15)
- SPL2
- SPL4 (squamosa promoter binding protein-like 4)
- SPL9 (squamosa promoter binding protein-like 9)
- TOE2 (target of early activation tagged (EAT) 2)
- TOE3 (target of early activation tagged (EAT) 3)
